argininosuccinate synthase
Rhea reaction RHEA:10932 (part 3 of 3)

- Prochlorococcus marinus (strain MIT 9211): argG, Argininosuccinate synthase (A9BDR3; by sequence model)
- Prochlorococcus marinus (strain MIT 9215): argG, Argininosuccinate synthase (A8G7L2; by sequence model)
- Prochlorococcus marinus (strain MIT 9301): argG, Argininosuccinate synthase (A3PFJ6; by sequence model)
- Prochlorococcus marinus (strain MIT 9303): argG, Argininosuccinate synthase (A2CE29; by sequence model)
- Prochlorococcus marinus (strain MIT 9312): argG, Argininosuccinate synthase (Q317T4; by sequence model)
- Prochlorococcus marinus (strain MIT 9313): argG, Argininosuccinate synthase (Q7V3S9; by sequence model)
- Prochlorococcus marinus (strain MIT 9515): argG, Argininosuccinate synthase (A2BZ94; by sequence model)
- Prochlorococcus marinus (strain NATL1A): argG, Argininosuccinate synthase (A2C5I6; by sequence model)
- Prochlorococcus marinus (strain NATL2A): argG, Argininosuccinate synthase (Q46I72; by sequence model)
- Prochlorococcus marinus (strain SARG / CCMP1375 / SS120): argG, Argininosuccinate synthase (Q7V9F8; by sequence model)
- Prochlorococcus marinus subsp. pastoris (strain CCMP1986 / NIES-2087 / MED4): argG, Argininosuccinate synthase (Q7UZG0; by sequence model)
- Prosthecochloris aestuarii (strain DSM 271 / SK 413): argG, Argininosuccinate synthase (B4S7R9; by sequence model)
- Pseudarthrobacter chlorophenolicus (strain ATCC 700700 / DSM 12829 / CIP 107037 / JCM 12360 / KCTC 9906 / NCIMB 13794 / A6) (Arthrobacter chlorophenolicus): argG, Argininosuccinate synthase (B8HGC9; by sequence model)
- Pseudoalteromonas atlantica (strain T6c / ATCC BAA-1087): argG, Argininosuccinate synthase (Q15X83; by sequence model)
- Pseudoalteromonas translucida (strain TAC 125): argG, Argininosuccinate synthase (Q3IHT8; by sequence model)
- Pseudomonas aeruginosa (strain ATCC 15692 / DSM 22644 / CIP 104116 / JCM 14847 / LMG 12228 / 1C / PRS 101 / PAO1): argG, Argininosuccinate synthase (Q9HY84; by sequence model)
- Pseudomonas aeruginosa (strain LESB58): argG, Argininosuccinate synthase (B7UVV5; by sequence model)
- Pseudomonas aeruginosa (strain UCBPP-PA14): argG, Argininosuccinate synthase (Q02QZ6; by sequence model)
- Pseudomonas entomophila (strain DSM 28517 / CCUG 61470 / CECT 7985 / L48): argG, Argininosuccinate synthase (Q1IE03; by sequence model)
- Pseudomonas fluorescens (strain ATCC BAA-477 / NRRL B-23932 / Pf-5): argG, Argininosuccinate synthase (Q4K749; by sequence model)
- Pseudomonas fluorescens (strain Pf0-1): argG, Argininosuccinate synthase (Q3K7K0; by sequence model)
- Pseudomonas fluorescens (strain SBW25): argG, Argininosuccinate synthase (C3KBZ2; by sequence model)
- Pseudomonas paraeruginosa (strain DSM 24068 / PA7) (Pseudomonas aeruginosa (strain PA7)): argG, Argininosuccinate synthase (A6V1S1; by sequence model)
- Pseudomonas putida (strain ATCC 47054 / DSM 6125 / CFBP 8728 / NCIMB 11950 / KT2440): argG, Argininosuccinate synthase (P59604; by sequence model)
- Pseudomonas putida (strain ATCC 700007 / DSM 6899 / JCM 31910 / BCRC 17059 / LMG 24140 / F1): argG, Argininosuccinate synthase (A5VZI0; by sequence model)
- Pseudomonas putida (strain GB-1): argG, Argininosuccinate synthase (B0KUE7; by sequence model)
- Pseudomonas putida (strain W619): argG, Argininosuccinate synthase (B1J4I4; by sequence model)
- Pseudomonas savastanoi pv. phaseolicola (strain 1448A / Race 6) (Pseudomonas syringae pv. phaseolicola (strain 1448A / Race 6)): argG, Argininosuccinate synthase (Q48F14; by sequence model)
- Pseudomonas syringae pv. syringae (strain B728a): argG, Argininosuccinate synthase (Q4ZPK0; by sequence model)
- Pseudomonas syringae pv. tomato (strain ATCC BAA-871 / DC3000): argG, Argininosuccinate synthase (Q87XM3; by sequence model)
- Pseudothermotoga lettingae (strain ATCC BAA-301 / DSM 14385 / NBRC 107922 / TMO) (Thermotoga lettingae): argG, Argininosuccinate synthase (A8F446; by sequence model)
- Pseudotsuga menziesii (Douglas-fir) (Abies menziesii): Argininosuccinate synthase, chloroplastic (P85910; by similarity)
- Psychrobacter arcticus (strain DSM 17307 / VKM B-2377 / 273-4): argG, Argininosuccinate synthase (Q4FR79; by sequence model)
- Psychrobacter cryohalolentis (strain ATCC BAA-1226 / DSM 17306 / VKM B-2378 / K5): argG, Argininosuccinate synthase (Q1Q9L2; by sequence model)
- Psychrobacter sp. (strain PRwf-1): argG, Argininosuccinate synthase (A5WG08; by sequence model)
- Psychromonas ingrahamii (strain DSM 17664 / CCUG 51855 / 37): argG, Argininosuccinate synthase (A1SRI3; by sequence model)
- Pyrobaculum aerophilum (strain ATCC 51768 / DSM 7523 / JCM 9630 / CIP 104966 / NBRC 100827 / IM2): argG, Argininosuccinate synthase (Q8ZU97; by sequence model)
- Pyrococcus furiosus (strain ATCC 43587 / DSM 3638 / JCM 8422 / Vc1): argG, Argininosuccinate synthase (Q8U484; by sequence model)
- Ralstonia nicotianae (strain ATCC BAA-1114 / GMI1000) (Ralstonia solanacearum): argG, Argininosuccinate synthase (Q8XWC1)
- Ralstonia pickettii (strain 12J): argG, Argininosuccinate synthase (B2UBA3; by sequence model)
- Renibacterium salmoninarum (strain ATCC 33209 / DSM 20767 / JCM 11484 / NBRC 15589 / NCIMB 2235): argG, Argininosuccinate synthase (A9WQ90; by sequence model)
- Rhizobium etli (strain ATCC 51251 / DSM 11541 / JCM 21823 / NBRC 15573 / CFN 42): argG, Argininosuccinate synthase (Q2K3B7; by sequence model)
- Rhizobium johnstonii (strain DSM 114642 / LMG 32736 / 3841) (Rhizobium leguminosarum bv. viciae): argG2, Argininosuccinate synthase 2 (Q1MAN9; by sequence model); argG1, Argininosuccinate synthase 1 (Q1MEZ8; by sequence model)
- Rhizobium meliloti (strain 1021) (Ensifer meliloti) (Sinorhizobium meliloti): argG, Argininosuccinate synthase (Q92L73; by sequence model)
- Rhizorhabdus wittichii (strain DSM 6014 / CCUG 31198 / JCM 15750 / NBRC 105917 / EY 4224 / RW1) (Sphingomonas wittichii): argG, Argininosuccinate synthase (A5VAK5; by sequence model)
- Rhodococcoides fascians (Rhodococcus fascians): argG, Argininosuccinate synthase (Q93JQ8; by sequence model)
- Rhodococcus erythropolis (strain PR4 / NBRC 100887): argG, Argininosuccinate synthase (C1A051; by sequence model)
- Rhodococcus jostii (strain RHA1): argG, Argininosuccinate synthase (Q0SI58; by sequence model)
- Rhodococcus opacus (strain B4): argG, Argininosuccinate synthase (C1ASZ6; by sequence model)
- Rhodopirellula baltica (strain DSM 10527 / NCIMB 13988 / SH1): argG, Argininosuccinate synthase (Q7UFW4; by sequence model)
- Rhodopseudomonas palustris (strain ATCC BAA-98 / CGA009): argG, Argininosuccinate synthase (Q6NCS7; by sequence model)
- Rhodopseudomonas palustris (strain BisA53): argG, Argininosuccinate synthase (Q07VN9; by sequence model)
- Rhodopseudomonas palustris (strain BisB18): argG, Argininosuccinate synthase (Q21DC6; by sequence model)
- Rhodopseudomonas palustris (strain BisB5): argG, Argininosuccinate synthase (Q13D88; by sequence model)
- Rhodopseudomonas palustris (strain TIE-1): argG, Argininosuccinate synthase (B3Q9D3; by sequence model)
- Rhodospirillum centenum (strain ATCC 51521 / SW): argG, Argininosuccinate synthase (B6IVD0; by sequence model)
- Rhodospirillum rubrum (strain ATCC 11170 / ATH 1.1.1 / DSM 467 / LMG 4362 / NCIMB 8255 / S1): argG, Argininosuccinate synthase (Q2RMV0; by sequence model)
- Rippkaea orientalis (strain PCC 8801 / RF-1) (Cyanothece sp. (strain PCC 8801)): argG, Argininosuccinate synthase (B7JVH4; by sequence model)
- Roseiflexus castenholzii (strain DSM 13941 / HLO8): argG, Argininosuccinate synthase (A7NPB0; by sequence model)
- Roseiflexus sp. (strain RS-1): argG, Argininosuccinate synthase (A5V0J9; by sequence model)
- Roseobacter denitrificans (strain ATCC 33942 / OCh 114) (Erythrobacter sp. (strain OCh 114)) (Roseobacter denitrificans): argG, Argininosuccinate synthase (Q16D10; by sequence model)
- Rubrobacter xylanophilus (strain DSM 9941 / JCM 11954 / NBRC 16129 / PRD-1): argG, Argininosuccinate synthase (Q1AS35; by sequence model)
- Ruegeria pomeroyi (strain ATCC 700808 / DSM 15171 / DSS-3) (Silicibacter pomeroyi): argG, Argininosuccinate synthase (Q5LWG3; by sequence model)
- Ruegeria sp. (strain TM1040) (Silicibacter sp.): argG, Argininosuccinate synthase (Q1GCK1; by sequence model)
- Ruthia magnifica subsp. Calyptogena magnifica: argG, Argininosuccinate synthase (A1AVI7; by sequence model)
- Saccharolobus solfataricus (strain ATCC 35092 / DSM 1617 / JCM 11322 / P2) (Sulfolobus solfataricus): argG, Argininosuccinate synthase (Q9UX31; by sequence model)
- Saccharophagus degradans (strain 2-40 / ATCC 43961 / DSM 17024): argG, Argininosuccinate synthase (Q21HZ6; by sequence model)
- Saccharopolyspora erythraea (strain ATCC 11635 / DSM 40517 / JCM 4748 / NBRC 13426 / NCIMB 8594 / NRRL 2338): argG, Argininosuccinate synthase (A4FDS0; by sequence model)
- Salinispora arenicola (strain CNS-205): argG, Argininosuccinate synthase (A8LYQ9; by sequence model)
- Salmonella agona (strain SL483): argG, Argininosuccinate synthase (B5F6U1; by sequence model)
- Salmonella arizonae (strain ATCC BAA-731 / CDC346-86 / RSK2980): argG, Argininosuccinate synthase (A9MP33; by sequence model)
- Salmonella dublin (strain CT_02021853): argG, Argininosuccinate synthase (B5FI16; by sequence model)
- Salmonella enteritidis PT4 (strain P125109): argG, Argininosuccinate synthase (B5QZW1; by sequence model)
- Salmonella heidelberg (strain SL476): argG, Argininosuccinate synthase (B4TJ09; by sequence model)
- Salmonella newport (strain SL254): argG, Argininosuccinate synthase (B4T702; by sequence model)
- Salmonella paratyphi B (strain ATCC BAA-1250 / SPB7): argG, Argininosuccinate synthase (A9N735; by sequence model)
- Salmonella schwarzengrund (strain CVM19633): argG, Argininosuccinate synthase (B4TWE1; by sequence model)
- Salmonella typhi: argG, Argininosuccinate synthase (Q8Z3H5)
- Salmonella typhimurium (strain LT2 / SGSC1412 / ATCC 700720): argG, Argininosuccinate synthase (Q8ZLT0)
- Schizosaccharomyces pombe (strain 972 / ATCC 24843) (Fission yeast): arg12, Argininosuccinate synthase (O94354; curator inference; PMID:15704224)
- Serratia proteamaculans (strain 568): argG, Argininosuccinate synthase (A8GL82; by sequence model)
- Shewanella amazonensis (strain ATCC BAA-1098 / SB2B): argG, Argininosuccinate synthase (A1S264; by sequence model)
- Shewanella baltica (strain OS155 / ATCC BAA-1091): argG, Argininosuccinate synthase (A3DA23; by sequence model)
- Shewanella baltica (strain OS185): argG, Argininosuccinate synthase (A6WTS0; by sequence model)
- Shewanella baltica (strain OS195): argG, Argininosuccinate synthase (A9KTY7; by sequence model)
- Shewanella baltica (strain OS223): argG, Argininosuccinate synthase (B8EBG0; by sequence model)
- Shewanella denitrificans (strain OS217 / ATCC BAA-1090 / DSM 15013): argG, Argininosuccinate synthase (Q12SM7; by sequence model)
- Shewanella frigidimarina (strain NCIMB 400): argG, Argininosuccinate synthase (Q089K8; by sequence model)
- Shewanella halifaxensis (strain HAW-EB4): argG, Argininosuccinate synthase (B0TL85; by sequence model)
- Shewanella loihica (strain ATCC BAA-1088 / PV-4): argG, Argininosuccinate synthase (A3Q9C9; by sequence model)
- Shewanella oneidensis (strain ATCC 700550 / JCM 31522 / CIP 106686 / LMG 19005 / NCIMB 14063 / MR-1): argG, Argininosuccinate synthase (Q8EK28; by sequence model)
- Shewanella pealeana (strain ATCC 700345 / ANG-SQ1): argG, Argininosuccinate synthase (A8GZ21; by sequence model)
- Shewanella piezotolerans (strain WP3 / JCM 13877): argG, Argininosuccinate synthase (B8CNI0; by sequence model)
- Shewanella putrefaciens (strain CN-32 / ATCC BAA-453): argG, Argininosuccinate synthase (A4YBT9; by sequence model)
- Shewanella sediminis (strain HAW-EB3): argG, Argininosuccinate synthase (A8G1A4; by sequence model)
- Shewanella sp. (strain ANA-3): argG, Argininosuccinate synthase (A0L251; by sequence model)
- Shewanella sp. (strain MR-4): argG, Argininosuccinate synthase (Q0HDU8; by sequence model)
- Shewanella sp. (strain MR-7): argG, Argininosuccinate synthase (Q0I061; by sequence model)
- Shewanella sp. (strain W3-18-1): argG, Argininosuccinate synthase (A1RPR6; by sequence model)
- Shewanella woodyi (strain ATCC 51908 / MS32): argG, Argininosuccinate synthase (B1KND6; by sequence model)
- Shigella boydii serotype 18 (strain CDC 3083-94 / BS512): argG, Argininosuccinate synthase (B2U204; by sequence model)
- Shigella boydii serotype 4 (strain Sb227): argG, Argininosuccinate synthase (Q31W50; by sequence model)
- Shigella dysenteriae serotype 1 (strain Sd197): argG, Argininosuccinate synthase (Q32BG2; by sequence model)
- Shigella flexneri: argG, Argininosuccinate synthase (P59609)
- Shigella flexneri serotype 5b (strain 8401): argG, Argininosuccinate synthase (Q0T0B0; by sequence model)
- Shigella sonnei (strain Ss046): argG, Argininosuccinate synthase (Q3YX68; by sequence model)
- Shouchella clausii (strain KSM-K16) (Alkalihalobacillus clausii): argG, Argininosuccinate synthase (Q5WED8; by sequence model)
- Sinorhizobium medicae (strain WSM419) (Ensifer medicae): argG, Argininosuccinate synthase (A6UE09; by sequence model)
- Solibacter usitatus (strain Ellin6076): argG, Argininosuccinate synthase (Q01Y56; by sequence model)
- Sphingopyxis alaskensis (strain DSM 13593 / LMG 18877 / RB2256) (Sphingomonas alaskensis): argG, Argininosuccinate synthase (Q1GVV6; by sequence model)
- Staphylococcus aureus (strain COL): argG, Argininosuccinate synthase (Q5HHC4; by sequence model)
- Staphylococcus aureus (strain JH1): argG, Argininosuccinate synthase (A6U068; by sequence model)
- Staphylococcus aureus (strain JH9): argG, Argininosuccinate synthase (A5IRD9; by sequence model)
- Staphylococcus aureus (strain MRSA252): argG, Argininosuccinate synthase (Q6GIC7; by sequence model)
- Staphylococcus aureus (strain MSSA476): argG, Argininosuccinate synthase (Q6GAW5; by sequence model)
- Staphylococcus aureus (strain MW2): argG, Argininosuccinate synthase (Q8NXF2; by sequence model)
- Staphylococcus aureus (strain Mu3 / ATCC 700698): argG, Argininosuccinate synthase (A7X0H5; by sequence model)
- Staphylococcus aureus (strain Mu50 / ATCC 700699): argG, Argininosuccinate synthase (P63644; by sequence model)
- Staphylococcus aureus (strain N315): argG, Argininosuccinate synthase (P63645; by sequence model)
- Staphylococcus aureus (strain NCTC 8325 / PS 47): argG, Argininosuccinate synthase (Q2FZU1; by sequence model)
- Staphylococcus aureus (strain Newman): argG, Argininosuccinate synthase (A6QFH2; by sequence model)
- Staphylococcus aureus (strain USA300 / TCH1516): argG, Argininosuccinate synthase (A8Z067; by sequence model)
- Staphylococcus aureus (strain USA300): argG, Argininosuccinate synthase (Q2FIB4; by sequence model)
- Staphylococcus aureus (strain bovine RF122 / ET3-1): argG, Argininosuccinate synthase (Q2YWS4; by sequence model)
- Staphylococcus carnosus (strain TM300): argG, Argininosuccinate synthase (B9DIU4; by sequence model)
- Staphylococcus epidermidis (strain ATCC 12228 / FDA PCI 1200): argG, Argininosuccinate synthase (Q8CPU3; by sequence model)
- Staphylococcus epidermidis (strain ATCC 35984 / DSM 28319 / BCRC 17069 / CCUG 31568 / BM 3577 / RP62A): argG, Argininosuccinate synthase (Q5HQK0; by sequence model)
- Staphylococcus haemolyticus (strain JCSC1435): argG, Argininosuccinate synthase (Q4L4X7; by sequence model)
- Staphylococcus saprophyticus subsp. saprophyticus (strain ATCC 15305 / DSM 20229 / NCIMB 8711 / NCTC 7292 / S-41): argG, Argininosuccinate synthase (Q49WA0; by sequence model)
- Streptococcus agalactiae serotype III (strain NEM316): argG, Argininosuccinate synthase (Q8E7N1; by sequence model)
- Streptococcus agalactiae serotype Ia (strain ATCC 27591 / A909 / CDC SS700): argG, Argininosuccinate synthase (Q3K3Q4; by sequence model)
- Streptococcus agalactiae serotype V (strain ATCC BAA-611 / 2603 V/R): argG, Argininosuccinate synthase (Q8E272; by sequence model)
- Streptococcus gordonii (strain Challis / ATCC 35105 / BCRC 15272 / CH1 / DL1 / V288): argG, Argininosuccinate synthase (A8AUN6; by sequence model)
- Streptococcus mutans serotype c (strain ATCC 700610 / UA159): argG, Argininosuccinate synthase (Q8CWZ0; by sequence model)
- Streptococcus pneumoniae (strain ATCC BAA-255 / R6): argG, Argininosuccinate synthase (Q8DRI5; by sequence model)
- Streptococcus pneumoniae (strain Hungary19A-6): argG, Argininosuccinate synthase (B1I814; by sequence model)
- Streptococcus pneumoniae serotype 2 (strain D39 / NCTC 7466): argG, Argininosuccinate synthase (Q04MW7; by sequence model)
- Streptococcus sanguinis (strain SK36): argG, Argininosuccinate synthase (A3CQQ4; by sequence model)
- Streptococcus suis (strain 05ZYH33): argG, Argininosuccinate synthase (A4VXZ4; by sequence model)
- Streptococcus suis (strain 98HAH33): argG, Argininosuccinate synthase (A4W488; by sequence model)
- Streptococcus thermophilus (strain ATCC BAA-250 / LMG 18311): argG, Argininosuccinate synthase (Q5M2K2; by sequence model)
- Streptococcus thermophilus (strain ATCC BAA-491 / LMD-9): argG, Argininosuccinate synthase (Q03IP8; by sequence model)
- Streptococcus thermophilus (strain CNRZ 1066): argG, Argininosuccinate synthase (Q5LXZ8; by sequence model)
- Streptococcus uberis (strain ATCC BAA-854 / 0140J): argG, Argininosuccinate synthase (B9DVV9; by sequence model)
- Streptomyces avermitilis (strain ATCC 31267 / DSM 46492 / JCM 5070 / NBRC 14893 / NCIMB 12804 / NRRL 8165 / MA-4680): argG, Argininosuccinate synthase (Q827Z1; by sequence model)
- Streptomyces clavuligerus: argG, Argininosuccinate synthase (P50986; by sequence model)
- Streptomyces coelicolor (strain ATCC BAA-471 / A3(2) / M145): argG, Argininosuccinate synthase (P24532)
- Streptomyces griseus subsp. griseus (strain JCM 4626 / CBS 651.72 / NBRC 13350 / KCC S-0626 / ISP 5235): argG, Argininosuccinate synthase (B1W3B3; by sequence model)
- Streptomyces lavendulae: argG, Argininosuccinate synthase (Q06734)
- Stutzerimonas stutzeri (strain A1501) (Pseudomonas stutzeri): argG, Argininosuccinate synthase (A4VIU7; by sequence model)
- Sulfolobus acidocaldarius (strain ATCC 33909 / DSM 639 / JCM 8929 / NBRC 15157 / NCIMB 11770): argG, Argininosuccinate synthase (Q4J8F1; by sequence model)
- Sulfurimonas denitrificans (strain ATCC 33889 / DSM 1251) (Thiomicrospira denitrificans (strain ATCC 33889 / DSM 1251)): argG, Argininosuccinate synthase (Q30QT1; by sequence model)
- Sulfurisphaera tokodaii (strain DSM 16993 / JCM 10545 / NBRC 100140 / 7) (Sulfolobus tokodaii): argG, Argininosuccinate synthase (Q970V0; by sequence model)
- Sulfurovum sp. (strain NBC37-1): argG, Argininosuccinate synthase (A6QAX6; by sequence model)
- Symbiobacterium thermophilum (strain DSM 24528 / JCM 14929 / IAM 14863 / T): argG, Argininosuccinate synthase (Q67KE1; by sequence model)
- Synechococcus elongatus (strain ATCC 33912 / PCC 7942 / FACHB-805) (Anacystis nidulans R2): argG, Argininosuccinate synthase (Q31SC8; by sequence model)
- Synechococcus sp. (strain ATCC 27144 / PCC 6301 / SAUG 1402/1) (Anacystis nidulans): argG, Argininosuccinate synthase (Q5N1Z2; by sequence model)
- Synechococcus sp. (strain CC9311): argG, Argininosuccinate synthase (Q0I607; by sequence model)
- Synechococcus sp. (strain CC9605): argG, Argininosuccinate synthase (Q3AG78; by sequence model)
- Synechococcus sp. (strain CC9902): argG, Argininosuccinate synthase (Q3AVL9; by sequence model)
- Synechococcus sp. (strain JA-2-3B'a(2-13)) (Cyanobacteria bacterium Yellowstone B-Prime): argG, Argininosuccinate synthase (Q2JKS2; by sequence model)
- Synechococcus sp. (strain JA-3-3Ab) (Cyanobacteria bacterium Yellowstone A-Prime): argG, Argininosuccinate synthase (Q2JWE1; by sequence model)
- Synechococcus sp. (strain RCC307): argG, Argininosuccinate synthase (A5GX16; by sequence model)
- Synechococcus sp. (strain WH7803): argG, Argininosuccinate synthase (A5GPT0; by sequence model)
- Syntrophobacter fumaroxidans (strain DSM 10017 / MPOB): argG, Argininosuccinate synthase (A0LEB2; by sequence model)
- Syntrophotalea carbinolica (strain DSM 2380 / NBRC 103641 / GraBd1) (Pelobacter carbinolicus): argG, Argininosuccinate synthase (Q3A1V1; by sequence model)
- Syntrophus aciditrophicus (strain SB): argG, Argininosuccinate synthase (Q2LT97; by sequence model)
- Thermoanaerobacter pseudethanolicus (strain ATCC 33223 / 39E) (Clostridium thermohydrosulfuricum): argG, Argininosuccinate synthase (B0KBW5; by sequence model)
- Thermoanaerobacter sp. (strain X514): argG, Argininosuccinate synthase (B0K4D8; by sequence model)
- Thermobifida fusca (strain YX): argG, Argininosuccinate synthase (Q47N84; by sequence model)
- Thermoplasma acidophilum (strain ATCC 25905 / DSM 1728 / JCM 9062 / NBRC 15155 / AMRC-C165): argG, Argininosuccinate synthase (Q9HKF1; by sequence model)
- Thermoplasma volcanium (strain ATCC 51530 / DSM 4299 / JCM 9571 / NBRC 15438 / GSS1): argG, Argininosuccinate synthase (Q97A55; by sequence model)
- Thermosynechococcus vestitus (strain NIES-2133 / IAM M-273 / BP-1): argG, Argininosuccinate synthase (Q8DKY7; by sequence model)
- Thermotoga maritima (strain ATCC 43589 / DSM 3109 / JCM 10099 / NBRC 100826 / MSB8): argG, Argininosuccinate synthase (Q9X2A1; by sequence model)
- Thermotoga neapolitana (strain ATCC 49049 / DSM 4359 / NBRC 107923 / NS-E): argG, Argininosuccinate synthase (B9K8S7; by sequence model)
- Thermotoga petrophila (strain ATCC BAA-488 / DSM 13995 / JCM 10881 / RKU-1): argG, Argininosuccinate synthase (A5ILL1; by sequence model)
- Thermotoga sp. (strain RQ2): argG, Argininosuccinate synthase (B1LAP4; by sequence model)
- Thermus thermophilus (strain ATCC 27634 / DSM 579 / HB8): argG, Argininosuccinate synthase (P59846; by sequence model)
- Thermus thermophilus (strain ATCC BAA-163 / DSM 7039 / HB27): argG, Argininosuccinate synthase (P61526; by sequence model)
- Thiobacillus denitrificans (strain ATCC 25259 / T1): argG, Argininosuccinate synthase (Q3SHT1; by sequence model)
- Trichodesmium erythraeum (strain IMS101): argG, Argininosuccinate synthase (Q117P0; by sequence model)
- Trichormus variabilis (strain ATCC 29413 / PCC 7937) (Anabaena variabilis): argG, Argininosuccinate synthase (Q3MBE6; by sequence model)
- Variovorax paradoxus (strain S110): argG, Argininosuccinate synthase (C5CUG9; by sequence model)
- Vesicomyosocius okutanii subsp. Calyptogena okutanii (strain HA): argG, Argininosuccinate synthase (A5CXM9; by sequence model)
- Vibrio campbellii (strain ATCC BAA-1116): argG, Argininosuccinate synthase (A7MXB9; by sequence model)
- Vibrio cholerae serotype O1 (strain ATCC 39315 / El Tor Inaba N16961): argG, Argininosuccinate synthase (Q9KNT8; by sequence model)
- Vibrio cholerae serotype O1 (strain ATCC 39541 / Classical Ogawa 395 / O395): argG, Argininosuccinate synthase (A5F4Z4; by sequence model)
- Vibrio cholerae serotype O1 (strain M66-2): argG, Argininosuccinate synthase (C3LRV3; by sequence model)
- Vibrio parahaemolyticus serotype O3:K6 (strain RIMD 2210633): argG, Argininosuccinate synthase (P59605; by sequence model)
- Vibrio vulnificus (strain CMCP6): argG, Argininosuccinate synthase (Q8DCN0; by sequence model)
- Vibrio vulnificus (strain YJ016): argG, Argininosuccinate synthase (Q7MH72; by sequence model)
- Wolinella succinogenes (strain ATCC 29543 / DSM 1740 / CCUG 13145 / JCM 31913 / LMG 7466 / NCTC 11488 / FDC 602W) (Vibrio succinogenes): argG, Argininosuccinate synthase (Q7M7P6; by sequence model)
- Xanthobacter versatilis: argG, Argininosuccinate synthase (A7IGW4; by sequence model)
- Xanthomonas campestris pv. campestris (strain ATCC 33913 / DSM 3586 / NCPPB 528 / LMG 568 / P 25): argG, Argininosuccinate synthase (Q8P8J4; by sequence model)
- Xanthomonas citri pv. citri (strain 306): argG, Argininosuccinate synthase (Q8PK26; by sequence model)
- Xenopus laevis (African clawed frog): ass1, Argininosuccinate synthase (Q7ZWM4; by similarity)
- Xenopus tropicalis (Western clawed frog) (Silurana tropicalis): ass1, Argininosuccinate synthase (Q5M8Z6; by similarity)
- Xylella fastidiosa (strain 9a5c): argG, Argininosuccinate synthase (Q9PEM9; by sequence model)
- Xylella fastidiosa (strain Temecula1 / ATCC 700964): argG, Argininosuccinate synthase (P59606; by sequence model)
- Yersinia enterocolitica serotype O:8 / biotype 1B (strain NCTC 13174 / 8081): argG, Argininosuccinate synthase (A1JTL6; by sequence model)
- Yersinia pestis: argG, Argininosuccinate synthase (Q8ZFV7)
- Yersinia pestis (strain Pestoides F): argG, Argininosuccinate synthase (A4TKI3; by sequence model)
- Yersinia pestis bv. Antiqua (strain Angola): argG, Argininosuccinate synthase (A9R622; by sequence model)
- Yersinia pestis bv. Antiqua (strain Nepal516): argG, Argininosuccinate synthase (Q1CGZ2; by sequence model)
- Yersinia pseudotuberculosis serotype I (strain IP32953): argG, Argininosuccinate synthase (Q66C31; by sequence model)
- Yersinia pseudotuberculosis serotype IB (strain PB1/+): argG, Argininosuccinate synthase (B2JZQ2; by sequence model)
- Yersinia pseudotuberculosis serotype O:1b (strain IP 31758): argG, Argininosuccinate synthase (A7FJE9; by sequence model)
- Yersinia pseudotuberculosis serotype O:3 (strain YPIII): argG, Argininosuccinate synthase (B1JPT9; by sequence model)
- Zymomonas mobilis subsp. mobilis (strain ATCC 31821 / ZM4 / CP4): argG, Argininosuccinate synthase (Q5NNQ0; by sequence model)

Literature: PMID:27287393, PMID:38478146, PMID:2867775, PMID:8792870, PMID:11738042, PMID:18323623, PMID:16082501, PMID:12684518
